Reaction: N(4)-{beta-D-GlcNAc-(1->2)-alpha-D-Man-(1->3)-[beta-D-GlcNAc-(1->2)-alpha-D-Man-(1->6)]-beta-D-Man-(1->4)-beta-D-GlcNAc-(1->4)-beta-D-GlcNAc}-L-asparaginyl-[protein] + GDP-beta-L-fucose = N(4)-{beta-D-GlcNAc-(1->2)-alpha-D-Man-(1->3)-[beta-D-GlcNAc-(1->2)-alpha-D-Man-(1->6)]-beta-D-Man-(1->4)-beta-D-GlcNAc-(1->4)-[alpha-L-Fuc(1->3)]-beta-D-GlcNAc}-L-asparaginyl-[protein] + GDP
Not balanced or not checked.
Compounds:
- N(4)-{beta-D-GlcNAc-(1->2)-alpha-D-Man-(1->3)-[beta-D-GlcNAc-(1->2)-alpha-D-Man-(1->6)]-beta-D-Man-(1->4)-beta-D-GlcNAc-(1->4)-beta-D-GlcNAc}-L-asparaginyl-[protein] (MNXM1090655; rheaG:13526)
- GDP-beta-L-fucose (MNXM1364176; chebi:57273), C16H23N5O15P2, charge -2, SMILES C[C@@H]1O[C@H](OP(=O)([O-])OP(=O)([O-])OC[C@H]2O[C@@H](N3C=NC4=C3N=C(N)NC4=O)[C@H](O)[C@@H]2O)[C@@H](O)[C@H](O)[C@@H]1O
- N(4)-{beta-D-GlcNAc-(1->2)-alpha-D-Man-(1->3)-[beta-D-GlcNAc-(1->2)-alpha-D-Man-(1->6)]-beta-D-Man-(1->4)-beta-D-GlcNAc-(1->4)-[alpha-L-Fuc(1->3)]-beta-D-GlcNAc}-L-asparaginyl-[protein] (MNXM1090656; rheaG:13529)
- GDP (MNXM1103285; chebi:58189), C10H12N5O11P2, charge -3, SMILES NC1=NC2=C(N=CN2[C@@H]2O[C@H](COP(=O)([O-])OP(=O)([O-])[O-])[C@@H](O)[C@H]2O)C(=O)N1

The same reaction in each source database:
- Rhea: N(4)-{beta-D-GlcNAc-(1->2)-alpha-D-Man-(1->3)-[beta-D-GlcNAc-(1->2)-alpha-D-Man-(1->6)]-beta-D-Man-(1->4)-beta-D-GlcNAc-(1->4)-beta-D-GlcNAc}-L-asparaginyl-[protein] + GDP-beta-L-fucose = N(4)-{beta-D-GlcNAc-(1->2)-alpha-D-Man-(1->3)-[beta-D-GlcNAc-(1->2)-alpha-D-Man-(1->6)]-beta-D-Man-(1->4)-beta-D-GlcNAc-(1->4)-[alpha-L-Fuc(1->3)]-beta-D-GlcNAc}-L-asparaginyl-[protein] + GDP + H(+)

Names: glycoprotein 3-alpha-L-fucosyltransferase
EC numbers: 2.4.1.214 (glycoprotein 3-alpha-L-fucosyltransferase)
Source identifiers: Rhea 24444
MetaNetX MNXR166351
